Organism: Homo sapiens
Source: PhosphoSitePlus regulatory sites

Modified sites with a known effect (4):
- T350 phosphorylation: PEVKKEEtLLDLDFD | function: molecular association, regulation | protein binding: CLTC (disrupted) | PMID 16945112
- T387 phosphorylation: LPWDLWTtSTDLVQP | function: molecular association, regulation | protein binding: CLTC (disrupted) | PMID 16945112
- T445 phosphorylation: EEPLAAVtPAVGLDL | process: neural plasticity; apoptosis, inhibited | PMID 35858575
- S654 phosphorylation: DVVLVVPsDSEADQD | domain SH3_9 | process: neural plasticity; apoptosis, inhibited | PMID 35858575

Protein: AMPH (amphiphysin)
Protein type: Vesicle
UniProt: P49418
